Curated chemical-gene interactions, Comparative Toxicogenomics Database (part 5 of 8)
Organism: Bos taurus

- [CYP1A1 protein affects the susceptibility to the compound] which affects the expression of NES mRNA (PMID 38834875)
- [CYP1A1 protein affects the susceptibility to the compound] which affects the expression of NETO2 mRNA (PMID 38834875)
- [CYP1A1 protein affects the susceptibility to the compound] which affects the expression of NFAT5 mRNA (PMID 38834875)
- [CYP1A1 protein affects the susceptibility to the compound] which affects the expression of NFATC3 mRNA (PMID 38834875)
- [CYP1A1 protein affects the susceptibility to the compound] which affects the expression of NFE2L3 mRNA (PMID 38834875)
- [CYP1A1 protein affects the susceptibility to the compound] which affects the expression of NFIX mRNA (PMID 38834875)
- [CYP1A1 protein affects the susceptibility to the compound] which affects the expression of NFKBIA mRNA (PMID 38834875)
- [CYP1A1 protein affects the susceptibility to the compound] which affects the expression of NFRKB mRNA (PMID 38834875)
- [CYP1A1 protein affects the susceptibility to the compound] which affects the expression of NFXL1 mRNA (PMID 38834875)
- [CYP1A1 protein affects the susceptibility to the compound] which affects the expression of NHERF2 mRNA (PMID 38834875)
- [CYP1A1 protein affects the susceptibility to the compound] which affects the expression of NHSL1 mRNA (PMID 38834875)
- [CYP1A1 protein affects the susceptibility to the compound] which affects the expression of NID2 mRNA (PMID 38834875)
- [CYP1A1 protein affects the susceptibility to the compound] which affects the expression of NIFK mRNA (PMID 38834875)
- [CYP1A1 protein affects the susceptibility to the compound] which affects the expression of NIN mRNA (PMID 38834875)
- [CYP1A1 protein affects the susceptibility to the compound] which affects the expression of NKAPD1 mRNA (PMID 38834875)
- [CYP1A1 protein affects the susceptibility to the compound] which affects the expression of NKX2-2 mRNA (PMID 38834875)
- [CYP1A1 protein affects the susceptibility to the compound] which affects the expression of NMT2 mRNA (PMID 38834875)
- [CYP1A1 protein affects the susceptibility to the compound] which affects the expression of NNT mRNA (PMID 38834875)
- [CYP1A1 protein affects the susceptibility to the compound] which affects the expression of NOC3L mRNA (PMID 38834875)
- [CYP1A1 protein affects the susceptibility to the compound] which affects the expression of NOL4L mRNA (PMID 38834875)
- [CYP1A1 protein affects the susceptibility to the compound] which affects the expression of NOL8 mRNA (PMID 38834875)
- [CYP1A1 protein affects the susceptibility to the compound] which affects the expression of NONO mRNA (PMID 38834875)
- [CYP1A1 protein affects the susceptibility to the compound] which affects the expression of NOP56 mRNA (PMID 38834875)
- [CYP1A1 protein affects the susceptibility to the compound] which affects the expression of NOPCHAP1 mRNA (PMID 38834875)
- [CYP1A1 protein affects the susceptibility to the compound] which affects the expression of NPAT mRNA (PMID 38834875)
- [CYP1A1 protein affects the susceptibility to the compound] which affects the expression of NPDC1 mRNA (PMID 38834875)
- [CYP1A1 protein affects the susceptibility to the compound] which affects the expression of NPEPL1 mRNA (PMID 38834875)
- [CYP1A1 protein affects the susceptibility to the compound] which affects the expression of NPM1 mRNA (PMID 38834875)
- [CYP1A1 protein affects the susceptibility to the compound] which affects the expression of NPPB mRNA (PMID 38834875)
- [CYP1A1 protein affects the susceptibility to the compound] which affects the expression of NPR3 mRNA (PMID 38834875)
- [CYP1A1 protein affects the susceptibility to the compound] which affects the expression of NR2F1 mRNA (PMID 38834875)
- [CYP1A1 protein affects the susceptibility to the compound] which affects the expression of NR4A3 mRNA (PMID 38834875)
- [CYP1A1 protein affects the susceptibility to the compound] which affects the expression of NRBP1 mRNA (PMID 38834875)
- [CYP1A1 protein affects the susceptibility to the compound] which affects the expression of NREP mRNA (PMID 38834875)
- [CYP1A1 protein affects the susceptibility to the compound] which affects the expression of NRIP1 mRNA (PMID 38834875)
- [CYP1A1 protein affects the susceptibility to the compound] which affects the expression of NSD1 mRNA (PMID 38834875)
- [CYP1A1 protein affects the susceptibility to the compound] which affects the expression of NSG1 mRNA (PMID 38834875)
- [CYP1A1 protein affects the susceptibility to the compound] which affects the expression of NSUN6 mRNA (PMID 38834875)
- [CYP1A1 protein affects the susceptibility to the compound] which affects the expression of NT5E mRNA (PMID 38834875)
- [CYP1A1 protein affects the susceptibility to the compound] which affects the expression of NTF4 mRNA (PMID 38834875)
- [CYP1A1 protein affects the susceptibility to the compound] which affects the expression of NTN4 mRNA (PMID 38834875)
- [CYP1A1 protein affects the susceptibility to the compound] which affects the expression of NUB1 mRNA (PMID 38834875)
- [CYP1A1 protein affects the susceptibility to the compound] which affects the expression of NUDT16 mRNA (PMID 38834875)
- [CYP1A1 protein affects the susceptibility to the compound] which affects the expression of NUDT4 mRNA (PMID 38834875)
- [CYP1A1 protein affects the susceptibility to the compound] which affects the expression of NUFIP2 mRNA (PMID 38834875)
- [CYP1A1 protein affects the susceptibility to the compound] which affects the expression of NUP153 mRNA (PMID 38834875)
- [CYP1A1 protein affects the susceptibility to the compound] which affects the expression of NUP210 mRNA (PMID 38834875)
- [CYP1A1 protein affects the susceptibility to the compound] which affects the expression of NUP214 mRNA (PMID 38834875)
- [CYP1A1 protein affects the susceptibility to the compound] which affects the expression of NUP58 mRNA (PMID 38834875)
- [CYP1A1 protein affects the susceptibility to the compound] which affects the expression of NUPR1 mRNA (PMID 38834875)
- [CYP1A1 protein affects the susceptibility to the compound] which affects the expression of NVL mRNA (PMID 38834875)
- [CYP1A1 protein affects the susceptibility to the compound] which affects the expression of NXF1 mRNA (PMID 38834875)
- [CYP1A1 protein affects the susceptibility to the compound] which affects the expression of NXPH4 mRNA (PMID 38834875)
- [CYP1A1 protein affects the susceptibility to the compound] which affects the expression of OCLN mRNA (PMID 38834875)
- [CYP1A1 protein affects the susceptibility to the compound] which affects the expression of ODF2 mRNA (PMID 38834875)
- [CYP1A1 protein affects the susceptibility to the compound] which affects the expression of ORAI1 mRNA (PMID 38834875)
- [CYP1A1 protein affects the susceptibility to the compound] which affects the expression of OS9 mRNA (PMID 38834875)
- [CYP1A1 protein affects the susceptibility to the compound] which affects the expression of OSBPL1A mRNA (PMID 38834875)
- [CYP1A1 protein affects the susceptibility to the compound] which affects the expression of OSBPL8 mRNA (PMID 38834875)
- [CYP1A1 protein affects the susceptibility to the compound] which affects the expression of OSBPL9 mRNA (PMID 38834875)
- [CYP1A1 protein affects the susceptibility to the compound] which affects the expression of OSGIN2 mRNA (PMID 38834875)
- [CYP1A1 protein affects the susceptibility to the compound] which affects the expression of OSR2 mRNA (PMID 38834875)
- [CYP1A1 protein affects the susceptibility to the compound] which affects the expression of OSTN mRNA (PMID 38834875)
- [CYP1A1 protein affects the susceptibility to the compound] which affects the expression of OTUD3 mRNA (PMID 38834875)
- [CYP1A1 protein affects the susceptibility to the compound] which affects the expression of OXCT1 mRNA (PMID 38834875)
- [CYP1A1 protein affects the susceptibility to the compound] which affects the expression of OXR1 mRNA (PMID 38834875)
- [CYP1A1 protein affects the susceptibility to the compound] which affects the expression of OXSR1 mRNA (PMID 38834875)
- [CYP1A1 protein affects the susceptibility to the compound] which affects the expression of P4HA3 mRNA (PMID 38834875)
- [CYP1A1 protein affects the susceptibility to the compound] which affects the expression of PA2G4 mRNA (PMID 38834875)
- [CYP1A1 protein affects the susceptibility to the compound] which affects the expression of PABIR2 mRNA (PMID 38834875)
- [CYP1A1 protein affects the susceptibility to the compound] which affects the expression of PABPC1 mRNA (PMID 38834875)
- [CYP1A1 protein affects the susceptibility to the compound] which affects the expression of PACS1 mRNA (PMID 38834875)
- [CYP1A1 protein affects the susceptibility to the compound] which affects the expression of PAK2 mRNA (PMID 38834875)
- [CYP1A1 protein affects the susceptibility to the compound] which affects the expression of PAK3 mRNA (PMID 38834875)
- [CYP1A1 protein affects the susceptibility to the compound] which affects the expression of PALM3 mRNA (PMID 38834875)
- [CYP1A1 protein affects the susceptibility to the compound] which affects the expression of PALS1 mRNA (PMID 38834875)
- [CYP1A1 protein affects the susceptibility to the compound] which affects the expression of PALS2 mRNA (PMID 38834875)
- [CYP1A1 protein affects the susceptibility to the compound] which affects the expression of PAMR1 mRNA (PMID 38834875)
- [CYP1A1 protein affects the susceptibility to the compound] which affects the expression of PARD6B mRNA (PMID 38834875)
- [CYP1A1 protein affects the susceptibility to the compound] which affects the expression of PARP14 mRNA (PMID 38834875)
- [CYP1A1 protein affects the susceptibility to the compound] which affects the expression of PARPBP mRNA (PMID 38834875)
- [CYP1A1 protein affects the susceptibility to the compound] which affects the expression of PATL1 mRNA (PMID 38834875)
- [CYP1A1 protein affects the susceptibility to the compound] which affects the expression of PAWR mRNA (PMID 38834875)
- [CYP1A1 protein affects the susceptibility to the compound] which affects the expression of PAX6 mRNA (PMID 38834875)
- [CYP1A1 protein affects the susceptibility to the compound] which affects the expression of PBDC1 mRNA (PMID 38834875)
- [CYP1A1 protein affects the susceptibility to the compound] which affects the expression of PBXIP1 mRNA (PMID 38834875)
- [CYP1A1 protein affects the susceptibility to the compound] which affects the expression of PCDH7 mRNA (PMID 38834875)
- [CYP1A1 protein affects the susceptibility to the compound] which affects the expression of PCM1 mRNA (PMID 38834875)
- [CYP1A1 protein affects the susceptibility to the compound] which affects the expression of PCNT mRNA (PMID 38834875)
- [CYP1A1 protein affects the susceptibility to the compound] which affects the expression of PCP4L1 mRNA (PMID 38834875)
- [CYP1A1 protein affects the susceptibility to the compound] which affects the expression of PCSK6 mRNA (PMID 38834875)
- [CYP1A1 protein affects the susceptibility to the compound] which affects the expression of PCYT1A mRNA (PMID 38834875)
- [CYP1A1 protein affects the susceptibility to the compound] which affects the expression of PDAP1 mRNA (PMID 38834875)
- [CYP1A1 protein affects the susceptibility to the compound] which affects the expression of PDCD11 mRNA (PMID 38834875)
- [CYP1A1 protein affects the susceptibility to the compound] which affects the expression of PDCD1 mRNA (PMID 38834875)
- [CYP1A1 protein affects the susceptibility to the compound] which affects the expression of PDCD6IP mRNA (PMID 38834875)
- [CYP1A1 protein affects the susceptibility to the compound] which affects the expression of PDCD7 mRNA (PMID 38834875)
- [CYP1A1 protein affects the susceptibility to the compound] which affects the expression of PDE4D mRNA (PMID 38834875)
- [CYP1A1 protein affects the susceptibility to the compound] which affects the expression of PDE5A mRNA (PMID 38834875)
- [CYP1A1 protein affects the susceptibility to the compound] which affects the expression of PDIA3 mRNA (PMID 38834875)
- [CYP1A1 protein affects the susceptibility to the compound] which affects the expression of PDLIM5 mRNA (PMID 38834875)
- [CYP1A1 protein affects the susceptibility to the compound] which affects the expression of PDPK1 mRNA (PMID 38834875)
- [CYP1A1 protein affects the susceptibility to the compound] which affects the expression of PDS5A mRNA (PMID 38834875)
- [CYP1A1 protein affects the susceptibility to the compound] which affects the expression of PDSS1 mRNA (PMID 38834875)
- [CYP1A1 protein affects the susceptibility to the compound] which affects the expression of PDSS2 mRNA (PMID 38834875)
- [CYP1A1 protein affects the susceptibility to the compound] which affects the expression of PDZD8 mRNA (PMID 38834875)
- [CYP1A1 protein affects the susceptibility to the compound] which affects the expression of PEAK1 mRNA (PMID 38834875)
- [CYP1A1 protein affects the susceptibility to the compound] which affects the expression of PEAR1 mRNA (PMID 38834875)
- [CYP1A1 protein affects the susceptibility to the compound] which affects the expression of PELP1 mRNA (PMID 38834875)
- [CYP1A1 protein affects the susceptibility to the compound] which affects the expression of PER1 mRNA (PMID 38834875)
- [CYP1A1 protein affects the susceptibility to the compound] which affects the expression of PET117 mRNA (PMID 38834875)
- [CYP1A1 protein affects the susceptibility to the compound] which affects the expression of PEX11G mRNA (PMID 38834875)
- [CYP1A1 protein affects the susceptibility to the compound] which affects the expression of PFDN1 mRNA (PMID 38834875)
- [CYP1A1 protein affects the susceptibility to the compound] which affects the expression of PGAP6 mRNA (PMID 38834875)
- [CYP1A1 protein affects the susceptibility to the compound] which affects the expression of PGM2 mRNA (PMID 38834875)
- [CYP1A1 protein affects the susceptibility to the compound] which affects the expression of PGM5 mRNA (PMID 38834875)
- [CYP1A1 protein affects the susceptibility to the compound] which affects the expression of PHACTR4 mRNA (PMID 38834875)
- [CYP1A1 protein affects the susceptibility to the compound] which affects the expression of PHC2 mRNA (PMID 38834875)
- [CYP1A1 protein affects the susceptibility to the compound] which affects the expression of PHF20L1 mRNA (PMID 38834875)
- [CYP1A1 protein affects the susceptibility to the compound] which affects the expression of PHF21A mRNA (PMID 38834875)
- [CYP1A1 protein affects the susceptibility to the compound] which affects the expression of PHF2 mRNA (PMID 38834875)
- [CYP1A1 protein affects the susceptibility to the compound] which affects the expression of PHF6 mRNA (PMID 38834875)
- [CYP1A1 protein affects the susceptibility to the compound] which affects the expression of PHKA2 mRNA (PMID 38834875)
- [CYP1A1 protein affects the susceptibility to the compound] which affects the expression of PHLDB2 mRNA (PMID 38834875)
- [CYP1A1 protein affects the susceptibility to the compound] which affects the expression of PHTF2 mRNA (PMID 38834875)
- [CYP1A1 protein affects the susceptibility to the compound] which affects the expression of PHYHD1 mRNA (PMID 38834875)
- [CYP1A1 protein affects the susceptibility to the compound] which affects the expression of PIDD1 mRNA (PMID 38834875)
- [CYP1A1 protein affects the susceptibility to the compound] which affects the expression of PIK3C2A mRNA (PMID 38834875)
- [CYP1A1 protein affects the susceptibility to the compound] which affects the expression of PIK3R2 mRNA (PMID 38834875)
- [CYP1A1 protein affects the susceptibility to the compound] which affects the expression of PIK3R3 mRNA (PMID 38834875)
- [CYP1A1 protein affects the susceptibility to the compound] which affects the expression of PIKFYVE mRNA (PMID 38834875)
- [CYP1A1 protein affects the susceptibility to the compound] which affects the expression of PIP4K2A mRNA (PMID 38834875)
- [CYP1A1 protein affects the susceptibility to the compound] which affects the expression of PITX1 mRNA (PMID 38834875)
- [CYP1A1 protein affects the susceptibility to the compound] which affects the expression of PKIG mRNA (PMID 38834875)
- [CYP1A1 protein affects the susceptibility to the compound] which affects the expression of PKLR mRNA (PMID 38834875)
- [CYP1A1 protein affects the susceptibility to the compound] which affects the expression of PKN2 mRNA (PMID 38834875)
- [CYP1A1 protein affects the susceptibility to the compound] which affects the expression of PKNOX1 mRNA (PMID 38834875)
- [CYP1A1 protein affects the susceptibility to the compound] which affects the expression of PLA2G3 mRNA (PMID 38834875)
- [CYP1A1 protein affects the susceptibility to the compound] which affects the expression of PLAT mRNA (PMID 38834875)
- [CYP1A1 protein affects the susceptibility to the compound] which affects the expression of PLBD1 mRNA (PMID 38834875)
- [CYP1A1 protein affects the susceptibility to the compound] which affects the expression of PLBD2 mRNA (PMID 38834875)
- [CYP1A1 protein affects the susceptibility to the compound] which affects the expression of PLCD1 mRNA (PMID 38834875)
- [CYP1A1 protein affects the susceptibility to the compound] which affects the expression of PLEKHA3 mRNA (PMID 38834875)
- [CYP1A1 protein affects the susceptibility to the compound] which affects the expression of PLEKHA6 mRNA (PMID 38834875)
- [CYP1A1 protein affects the susceptibility to the compound] which affects the expression of PLEKHA7 mRNA (PMID 38834875)
- [CYP1A1 protein affects the susceptibility to the compound] which affects the expression of PLEKHG2 mRNA (PMID 38834875)
- [CYP1A1 protein affects the susceptibility to the compound] which affects the expression of PLEKHH2 mRNA (PMID 38834875)
- [CYP1A1 protein affects the susceptibility to the compound] which affects the expression of PLEKHH3 mRNA (PMID 38834875)
- [CYP1A1 protein affects the susceptibility to the compound] which affects the expression of PLIN2 mRNA (PMID 38834875)
- [CYP1A1 protein affects the susceptibility to the compound] which affects the expression of PLOD3 mRNA (PMID 38834875)
- [CYP1A1 protein affects the susceptibility to the compound] which affects the expression of PLSCR4 mRNA (PMID 38834875)
- [CYP1A1 protein affects the susceptibility to the compound] which affects the expression of PLTP mRNA (PMID 38834875)
- [CYP1A1 protein affects the susceptibility to the compound] which affects the expression of PM20D1 mRNA (PMID 38834875)
- [CYP1A1 protein affects the susceptibility to the compound] which affects the expression of PMEPA1 mRNA (PMID 38834875)
- [CYP1A1 protein affects the susceptibility to the compound] which affects the expression of PNN mRNA (PMID 38834875)
- [CYP1A1 protein affects the susceptibility to the compound] which affects the expression of PNPLA2 mRNA (PMID 38834875)
- [CYP1A1 protein affects the susceptibility to the compound] which affects the expression of PNPLA8 mRNA (PMID 38834875)
- [CYP1A1 protein affects the susceptibility to the compound] which affects the expression of POC1A mRNA (PMID 38834875)
- [CYP1A1 protein affects the susceptibility to the compound] which affects the expression of PODNL1 mRNA (PMID 38834875)
- [CYP1A1 protein affects the susceptibility to the compound] which affects the expression of PODXL mRNA (PMID 38834875)
- [CYP1A1 protein affects the susceptibility to the compound] which affects the expression of POLQ mRNA (PMID 38834875)
- [CYP1A1 protein affects the susceptibility to the compound] which affects the expression of POLR1G mRNA (PMID 38834875)
- [CYP1A1 protein affects the susceptibility to the compound] which affects the expression of POLR3GL mRNA (PMID 38834875)
- [CYP1A1 protein affects the susceptibility to the compound] which affects the expression of POSTN mRNA (PMID 38834875)
- [CYP1A1 protein affects the susceptibility to the compound] which affects the expression of PPFIBP1 mRNA (PMID 38834875)
- [CYP1A1 protein affects the susceptibility to the compound] which affects the expression of PPIG mRNA (PMID 38834875)
- [CYP1A1 protein affects the susceptibility to the compound] which affects the expression of PPP1R10 mRNA (PMID 38834875)
- [CYP1A1 protein affects the susceptibility to the compound] which affects the expression of PPP1R12A mRNA (PMID 38834875)
- [CYP1A1 protein affects the susceptibility to the compound] which affects the expression of PPP1R1A mRNA (PMID 38834875)
- [CYP1A1 protein affects the susceptibility to the compound] which affects the expression of PPP1R42 mRNA (PMID 38834875)
- [CYP1A1 protein affects the susceptibility to the compound] which affects the expression of PPP1R9B mRNA (PMID 38834875)
- [CYP1A1 protein affects the susceptibility to the compound] which affects the expression of PPP2R1B mRNA (PMID 38834875)
- [CYP1A1 protein affects the susceptibility to the compound] which affects the expression of PPP2R5E mRNA (PMID 38834875)
- [CYP1A1 protein affects the susceptibility to the compound] which affects the expression of PPP4R2 mRNA (PMID 38834875)
- [CYP1A1 protein affects the susceptibility to the compound] which affects the expression of PPP4R3B mRNA (PMID 38834875)
- [CYP1A1 protein affects the susceptibility to the compound] which affects the expression of PRAF2 mRNA (PMID 38834875)
- [CYP1A1 protein affects the susceptibility to the compound] which affects the expression of PRDM8 mRNA (PMID 38834875)
- [CYP1A1 protein affects the susceptibility to the compound] which affects the expression of PREPL mRNA (PMID 38834875)
- [CYP1A1 protein affects the susceptibility to the compound] which affects the expression of PRICKLE1 mRNA (PMID 38834875)
- [CYP1A1 protein affects the susceptibility to the compound] which affects the expression of PRKAR1B mRNA (PMID 38834875)
- [CYP1A1 protein affects the susceptibility to the compound] which affects the expression of PRKAR2A mRNA (PMID 38834875)
- [CYP1A1 protein affects the susceptibility to the compound] which affects the expression of PRKAR2B mRNA (PMID 38834875)
- [CYP1A1 protein affects the susceptibility to the compound] which affects the expression of PRKCI mRNA (PMID 38834875)
- [CYP1A1 protein affects the susceptibility to the compound] which affects the expression of PRKCSH mRNA (PMID 38834875)
- [CYP1A1 protein affects the susceptibility to the compound] which affects the expression of PRNP mRNA (PMID 38834875)
- [CYP1A1 protein affects the susceptibility to the compound] which affects the expression of PRODH mRNA (PMID 38834875)
- [CYP1A1 protein affects the susceptibility to the compound] which affects the expression of PROM1 mRNA (PMID 38834875)
- [CYP1A1 protein affects the susceptibility to the compound] which affects the expression of PRPF18 mRNA (PMID 38834875)
- [CYP1A1 protein affects the susceptibility to the compound] which affects the expression of PRPF38B mRNA (PMID 38834875)
- [CYP1A1 protein affects the susceptibility to the compound] which affects the expression of PRPF4B mRNA (PMID 38834875)
- [CYP1A1 protein affects the susceptibility to the compound] which affects the expression of PRPF6 mRNA (PMID 38834875)
- [CYP1A1 protein affects the susceptibility to the compound] which affects the expression of PRR11 mRNA (PMID 38834875)
- [CYP1A1 protein affects the susceptibility to the compound] which affects the expression of PRRC2C mRNA (PMID 38834875)
- [CYP1A1 protein affects the susceptibility to the compound] which affects the expression of PRRX1 mRNA (PMID 38834875)
- [CYP1A1 protein affects the susceptibility to the compound] which affects the expression of PSD mRNA (PMID 38834875)
- [CYP1A1 protein affects the susceptibility to the compound] which affects the expression of PSIP1 mRNA (PMID 38834875)
- [CYP1A1 protein affects the susceptibility to the compound] which affects the expression of PSRC1 mRNA (PMID 38834875)
- [CYP1A1 protein affects the susceptibility to the compound] which affects the expression of PTGDR mRNA (PMID 38834875)
- [CYP1A1 protein affects the susceptibility to the compound] which affects the expression of PTGES mRNA (PMID 38834875)
- [CYP1A1 protein affects the susceptibility to the compound] which affects the expression of PTGIS mRNA (PMID 38834875)
- [CYP1A1 protein affects the susceptibility to the compound] which affects the expression of PTGS2 mRNA (PMID 38834875)
- [CYP1A1 protein affects the susceptibility to the compound] which affects the expression of PTN mRNA (PMID 38834875)
- [CYP1A1 protein affects the susceptibility to the compound] which affects the expression of PTP4A2 mRNA (PMID 38834875)
- [CYP1A1 protein affects the susceptibility to the compound] which affects the expression of PTPA mRNA (PMID 38834875)
- [CYP1A1 protein affects the susceptibility to the compound] which affects the expression of PTPDC1 mRNA (PMID 38834875)
- [CYP1A1 protein affects the susceptibility to the compound] which affects the expression of PTPN11 mRNA (PMID 38834875)
- [CYP1A1 protein affects the susceptibility to the compound] which affects the expression of PTPN13 mRNA (PMID 38834875)
- [CYP1A1 protein affects the susceptibility to the compound] which affects the expression of PTPRU mRNA (PMID 38834875)
- [CYP1A1 protein affects the susceptibility to the compound] which affects the expression of PUM2 mRNA (PMID 38834875)
- [CYP1A1 protein affects the susceptibility to the compound] which affects the expression of PUM3 mRNA (PMID 38834875)
- [CYP1A1 protein affects the susceptibility to the compound] which affects the expression of PWWP2A mRNA (PMID 38834875)
- [CYP1A1 protein affects the susceptibility to the compound] which affects the expression of PYCR3 mRNA (PMID 38834875)
- [CYP1A1 protein affects the susceptibility to the compound] which affects the expression of PYROXD1 mRNA (PMID 38834875)
- [CYP1A1 protein affects the susceptibility to the compound] which affects the expression of QKI mRNA (PMID 38834875)
- [CYP1A1 protein affects the susceptibility to the compound] which affects the expression of QPCT mRNA (PMID 38834875)
- [CYP1A1 protein affects the susceptibility to the compound] which affects the expression of QPRT mRNA (PMID 38834875)
- [CYP1A1 protein affects the susceptibility to the compound] which affects the expression of QRSL1 mRNA (PMID 38834875)
- [CYP1A1 protein affects the susceptibility to the compound] which affects the expression of QSER1 mRNA (PMID 38834875)
- [CYP1A1 protein affects the susceptibility to the compound] which affects the expression of R3HDM1 mRNA (PMID 38834875)
- [CYP1A1 protein affects the susceptibility to the compound] which affects the expression of RAB11FIP1 mRNA (PMID 38834875)
- [CYP1A1 protein affects the susceptibility to the compound] which affects the expression of RAB8B mRNA (PMID 38834875)
- [CYP1A1 protein affects the susceptibility to the compound] which affects the expression of RABEP1 mRNA (PMID 38834875)
- [CYP1A1 protein affects the susceptibility to the compound] which affects the expression of RABGAP1 mRNA (PMID 38834875)
- [CYP1A1 protein affects the susceptibility to the compound] which affects the expression of RABGGTA mRNA (PMID 38834875)
- [CYP1A1 protein affects the susceptibility to the compound] which affects the expression of RAC2 mRNA (PMID 38834875)
- [CYP1A1 protein affects the susceptibility to the compound] which affects the expression of RAD18 mRNA (PMID 38834875)
- [CYP1A1 protein affects the susceptibility to the compound] which affects the expression of RAD21 mRNA (PMID 38834875)
- [CYP1A1 protein affects the susceptibility to the compound] which affects the expression of RAD23A mRNA (PMID 38834875)
- [CYP1A1 protein affects the susceptibility to the compound] which affects the expression of RAD50 mRNA (PMID 38834875)
- [CYP1A1 protein affects the susceptibility to the compound] which affects the expression of RAD51C mRNA (PMID 38834875)
- [CYP1A1 protein affects the susceptibility to the compound] which affects the expression of RAD54L2 mRNA (PMID 38834875)
- [CYP1A1 protein affects the susceptibility to the compound] which affects the expression of RAI14 mRNA (PMID 38834875)
- [CYP1A1 protein affects the susceptibility to the compound] which affects the expression of RALBP1 mRNA (PMID 38834875)
- [CYP1A1 protein affects the susceptibility to the compound] which affects the expression of RALGAPA1 mRNA (PMID 38834875)
- [CYP1A1 protein affects the susceptibility to the compound] which affects the expression of RALGPS2 mRNA (PMID 38834875)
- [CYP1A1 protein affects the susceptibility to the compound] which affects the expression of RANBP1 mRNA (PMID 38834875)
- [CYP1A1 protein affects the susceptibility to the compound] which affects the expression of RAP2A mRNA (PMID 38834875)
- [CYP1A1 protein affects the susceptibility to the compound] which affects the expression of RAPGEF3 mRNA (PMID 38834875)
- [CYP1A1 protein affects the susceptibility to the compound] which affects the expression of RAPGEF4 mRNA (PMID 38834875)
- [CYP1A1 protein affects the susceptibility to the compound] which affects the expression of RAPGEF6 mRNA (PMID 38834875)
- [CYP1A1 protein affects the susceptibility to the compound] which affects the expression of RARRES1 mRNA (PMID 38834875)
- [CYP1A1 protein affects the susceptibility to the compound] which affects the expression of RASA3 mRNA (PMID 38834875)

Compound: Aflatoxin B1 (MeSH D016604)
